Pathway figure: Killer Pseudokinase Mixed Lineage Kinase Domain-Like Protein (MLKL)
Paper: The Killer Pseudokinase Mixed Lineage Kinase Domain-Like Protein (MLKL). James M. Murphy. Cold Spring Harb Perspect Biol. 2020 Aug;12(8):a036376. PMC7397827, F1
Automatic matches of the figure's words to Homo sapiens gene names (unchecked): TLR3, TNF, RIPK1, MLKL

Caption: Simplified schematic overview of the necroptosis signaling pathway. Exogenous stimuli provoke assembly of the receptor interacting protein kinase (RIPK)1:RIPK3 oligomeric complex termed the necrosome, which acts as a platform for recruiting and activating mixed lineage kinase domain-like protein (MLKL). MLKL phosphorylation by RIPK3 induces assembly of killer complexes of unclear stoichiometry, which are trafficked to the plasma membrane where cell permeabilization occurs. Several conflicting models of permeabilization have been proposed (; ; ; ; ; ; ; ), and the precise mechanism remains to be deduced. (TIR) Toll-interleukin receptor, (4HB) four-helix bundle, (PsKD) pseudokinase domain, (RHIM) RIP homotypic interacting motif.
